Cys1 (MGI:MGI:2177632)
GO-CAM causal activity model. Organism: Mus musculus.

Annotated activities:
- Cys1 has chromatin binding; input Myc; input promoter; occurs in kidney collecting duct cell [direct assay: PMID 24349431]
- Cys1 acts causally upstream of or within positive regulation of transcription by RNA polymerase II (occurs in kidney collecting duct cell; input promoter; input Myc) [direct assay: PMID 24349431]
- Cys1 acts causally upstream of or within kidney development (results in development of metanephros) [mutant phenotype: PMID 18829740]
- Cys1 acts causally upstream of or within inner ear development (results in development of inner ear) [mutant phenotype: PMID 1952600]
- Cys1 has protein binding; input Ndn [physical interaction: PMID 24349431]
- Cys1 has transcription corepressor activity; input Myc [direct assay: PMID 24349431]
Other statements:
- Cys1 (located in axoneme (part of cortical renal tubule; part of nephron tubule epithelial cell)) [direct assay: PMID 19850956]
- Cys1 (located in axoneme (part of renal tubule; part of nephron tubule epithelial cell)) [direct assay: PMID 19850956]
- Cys1 (located in axoneme) [direct assay: PMID 11854326]
- Cys1 (located in ciliary basal body) [direct assay: PMID 11854326]
- Cys1 (located in cytosol (part of kidney collecting duct cell)) [direct assay: PMID 24349431]
- Cys1 (located in membrane (part of kidney collecting duct cell)) [direct assay: PMID 24349431]
- Cys1 (located in nucleus (part of kidney collecting duct cell)) [direct assay: PMID 24349431]
- PR:000035652 (located in axoneme) [mutant phenotype: PMID 19850956]
- PR:000035652 (located in membrane raft) [direct assay: PMID 19850956]